# hsa-miR-125b-1-3p

Organism: Homo sapiens
Source: DIANA-TarBase

Experimentally supported targets (11):
- APP (amyloid beta precursor protein)
- FAT1 (FAT atypical cadherin 1)
- JMJD1C (jumonji domain containing 1C)
- PARP11 (poly(ADP-ribose) polymerase family member 11)
- PNPLA2 (patatin like domain 2, triacylglycerol lipase)
- RAD50 (RAD50 double strand break repair protein)
- SEC31A (SEC31 homolog A, COPII component)
- SPTAN1 (spectrin alpha, non-erythrocytic 1)
- TCOF1 (treacle ribosome biogenesis factor 1)
- TP53INP1 (tumor protein p53 inducible nuclear protein 1)
- U2AF2 (U2 small nuclear RNA auxiliary factor 2)
